MNXR137074: Gly-Gln transport via proton symport

Reaction: PMF (MNXM01) [side 1] + glycyl-L-glutamine (MNXM1370107) [side 1] = PMF (MNXM01) [side 2] + glycyl-L-glutamine (MNXM1370107) [side 2]
Mass and charge balanced. Transport between compartments.

The same reaction in each source database:
- Rhea 71671: glycyl-L-glutamine(out) + H(+)(out) = glycyl-L-glutamine(in) + H(+)(in)
- ModelSEED rxn12555 (Gly-Gln transport via proton symport): H+ [outside] + Gly-Gln [outside] = H+ [inside] + Gly-Gln [inside]
